Sterols
Rattus norvegicus, Comparative Toxicogenomics Database, MeSH D013261

Interactions in context:
- ATP7B gene mutant form affects the metabolism of Sterols (PMID 17303181)
- [ATP7B gene mutant form results in decreased expression of CYP7A1 protein] which affects the metabolism of Sterols (PMID 17303181)
- [ATP7B gene mutant form results in decreased expression of HMGCR protein] which affects the metabolism of Sterols (PMID 17303181)
